A lipid-related gene of Rattus norvegicus (LIPID MAPS Proteome Database).

EC Number: 1.11.1.12
Summary: This gene encodes a member of the glutathione peroxidase protein family. Glutathione peroxidase catalyzes the reduction of hydrogen peroxide, organic hydroperoxide, and lipid peroxides by reduced glutathione and functions in the protection of cells against oxidative damage. Plasma glutathione peroxidase has been shown to be a selenium-containing enzyme and the UGA codon is translated into a selenocysteine. The encoded protein has been identified as a moonlighting protein based on its ability to serve dual functions as a peroxidase as well as a structural protein in mature spermatozoa. Alternative splicing results in multiple transcript variants. [provided by RefSeq, Jan 2014]
Catalytic Activity: 2 glutathione + a lipid hydroperoxide = glutathione disulfide + lipid + 2 H(2)O.
Function: Could play a major role in protecting mammals from the toxicity of ingested lipid hydroperoxides. Essential for embryonic development. Protects from radiation and oxidative damage. Stabilizes the condensed chromatin in sperm nuclei and is necessary male fertility (By similarity)
Similarity: Belongs to the glutathione peroxidase family
Subcellular Location: Nucleus .
KEGG pathways: Glutathione metabolism
Reactome pathways: Arachidonic acid metabolism; Metabolism; Metabolism of lipids and lipoproteins; Synthesis of 12-eicosatetraenoic acid derivatives; Synthesis of 5-eicosatetraenoic acids
GO function: glutathione binding (IDA); glutathione peroxidase activity (ISS); phospholipid-hydroperoxide glutathione peroxidase activity (IDA); selenium binding (IDA)
GO process: aging (IEP); chromatin organization (ISS); glutathione metabolic process (IDA); hydrogen peroxide catabolic process (IDA); multicellular organismal development (IEA); regulation of inflammatory response (IMP); response to estradiol (IEP); spermatogenesis (ISS)
GO component: cytosol (IEA); extracellular vesicular exosome (IEA); mitochondrial inner membrane (IEA); nuclear envelope (IEA); nucleus (ISS)
Domains: Glutathione peroxidase; Glutathione peroxidase active site; Glutathione peroxidase conserved site; Thioredoxin-like fold

Together, these records describe Gpx4, glutathione peroxidase 4 (Rattus norvegicus).